A drug group

Name of this drug group: Inupadenant
KEGG drug group DG03145

## Members
* D11978  Inupadenant (USAN)
* D11979  Inupadenant hydrochloride (USAN)
